a 3-oxopimeloyl-[acp] (cpd48500) in ModelSEED biochemistry

formula C18H28N2O11PRS, charge -2; SMILES *[NH2+][C@@H](COP(=O)([O-])OCC(C)(C)[C@@H](O)C(=O)NCCC(=O)NCCSC(=O)CC(=O)CCCC(=O)[O-])C(*)=O

Synonyms: a 3-ketopimeloyl-[acp]; a 3-oxopimeloyl-[acyl-carrier-protein]; a 3-oxopimelyl-[acp]; a 3-oxopimelyl-[acyl-carrier-protein]; a 6-carboxy-3-oxohexanoyl-[acp]

MetaCyc 3-oxopimeloyl-ACPs

Formed in:
- Glutaryl-CoA + Malonyl-acyl-carrierprotein- <=> CoA + CO2 + H+ + a 3-oxopimeloyl-[acp] (rxn57444)
- NADP + a (3R)-3-hydroxypimeloyl-[acp] <=> NADPH + H+ + a 3-oxopimeloyl-[acp] (rxn58064)